Left side:
- a ganglioside GD3 [α-N-acetylneuraminyl-(2→8)-α-N-acetylneuraminyl-(2→3)-β-D-galactosyl-(1→4)-β-D-glucosyl-(1↔1)-ceramide(2−)]: CHEBI:79214; formula C38H59N3O29R2, charge -2; SMILES *C(=O)N[C@@H](CO[C@@H]1O[C@H](CO)[C@@H](O[C@@H]2O[C@H](CO)[C@H](O)[C@H](O[C@]3(C(=O)[O-])C[C@H](O)[C@@H](NC(C)=O)[C@H]([C@H](O)[C@@H](CO)O[C@]4(C(=O)[O-])C[C@H](O)[C@@H](NC(C)=O)[C@H]([C@H](O)[C@H](O)CO)O4)O3)[C@H]2O)[C@H](O)[C@H]1O)[C@@H](*)O
- CMP-N-acetyl-beta-neuraminate [CMP-N-acetyl-β-neuraminate(2−)]: CHEBI:57812; formula C20H29N4O16P, charge -2; SMILES CC(=O)N[C@H]1[C@H]([C@H](O)[C@H](O)CO)O[C@](OP(=O)([O-])OC[C@H]2O[C@@H](n3ccc(N)nc3=O)[C@H](O)[C@@H]2O)(C(=O)[O-])C[C@@H]1O
Right side:
- a ganglioside GT3 [α-N-acetylneuraminyl-(2→8)-α-N-acetylneuraminyl-(2→8)-α-N-acetylneuraminyl-(2→3)-β-D-galactosyl-(1→4)-β-D-glucosyl-(1↔1)-ceramide(3−)]: CHEBI:79216; formula C49H75N4O37R2, charge -3; SMILES *C(=O)N[C@@H](CO[C@@H]1O[C@H](CO)[C@@H](O[C@@H]2O[C@H](CO)[C@H](O)[C@H](O[C@]3(C(=O)[O-])C[C@H](O)[C@@H](NC(C)=O)[C@H]([C@H](O)[C@@H](CO)O[C@]4(C(=O)[O-])C[C@H](O)[C@@H](NC(C)=O)[C@H]([C@H](O)[C@@H](CO)O[C@]5(C(=O)[O-])C[C@H](O)[C@@H](NC(C)=O)[C@H]([C@H](O)[C@H](O)CO)O5)O4)O3)[C@H]2O)[C@H](O)[C@H]1O)[C@@H](*)O
- CMP [cytidine 5'-monophosphate(2−)]: CHEBI:60377; formula C9H12N3O8P, charge -2; SMILES Nc1ccn([C@@H]2O[C@H](COP(=O)([O-])[O-])[C@@H](O)[C@H]2O)c(=O)n1
- H(+) [hydron]: CHEBI:15378; formula H, charge 1; SMILES [H+]
Reaction SMILES (left to right): *C(=O)N[C@@H](CO[C@@H]1O[C@H](CO)[C@@H](O[C@@H]2O[C@H](CO)[C@H](O)[C@H](O[C@]3(C(=O)[O-])C[C@H](O)[C@@H](NC(C)=O)[C@]([H])([C@H](O)[C@@H](CO)O[C@]4(C(=O)[O-])C[C@H](O)[C@@H](NC(C)=O)[C@]([H])([C@H](O)[C@H](O)CO)O4)O3)[C@H]2O)[C@H](O)[C@H]1O)[C@@H](*)O.[H][C@@]1([C@H](O)[C@H](O)CO)O[C@](OP(=O)([O-])OC[C@H]2O[C@@H](N3C=CC(N)=NC3=O)[C@H](O)[C@@H]2O)(C(=O)[O-])C[C@H](O)[C@H]1NC(C)=O>>*C(=O)N[C@@H](CO[C@@H]1O[C@H](CO)[C@@H](O[C@@H]2O[C@H](CO)[C@H](O)[C@H](O[C@]3(C(=O)[O-])C[C@H](O)[C@@H](NC(C)=O)[C@]([H])([C@H](O)[C@@H](CO)O[C@]4(C(=O)[O-])C[C@H](O)[C@@H](NC(C)=O)[C@]([H])([C@H](O)[C@@H](CO)O[C@]5(C(=O)[O-])C[C@H](O)[C@@H](NC(C)=O)[C@]([H])([C@H](O)[C@H](O)CO)O5)O4)O3)[C@H]2O)[C@H](O)[C@H]1O)[C@@H](*)O.NC1=NC(=O)N([C@@H]2O[C@H](COP(=O)([O-])[O-])[C@@H](O)[C@H]2O)C=C1.[H+]
Status: approved, chemically balanced.

Enzymes curated in Swiss-Prot (6 proteins, 6 organisms):
- Homo sapiens (Human): ST8SIA1, Alpha-N-acetylneuraminide alpha-2,8-sialyltransferase (Q92185; physiological direction left-to-right; experimental; PMID:8631981)
- Bos taurus (Bovine): ST8SIA1, Alpha-N-acetylneuraminide alpha-2,8-sialyltransferase (Q6ZXD2; physiological direction left-to-right; by similarity)
- Mus musculus (Mouse): St8sia1, Alpha-N-acetylneuraminide alpha-2,8-sialyltransferase (Q64687; physiological direction left-to-right; by similarity)
- Pan troglodytes (Chimpanzee): ST8SIA1, Alpha-N-acetylneuraminide alpha-2,8-sialyltransferase (P61642; physiological direction left-to-right; by similarity)
- Xenopus laevis (African clawed frog): st8sia1, Alpha-N-acetylneuraminide alpha-2,8-sialyltransferase (Q6ZXA0; physiological direction left-to-right; by similarity)
- Xenopus tropicalis (Western clawed frog) (Silurana tropicalis): st8sia1, Alpha-N-acetylneuraminide alpha-2,8-sialyltransferase (Q6DNG6; physiological direction left-to-right; by similarity)

Literature: PMID:1820197, PMID:8631981

These participants make up RHEA:77295: a ganglioside GD3 + CMP-N-acetyl-beta-neuraminate = a ganglioside GT3 + CMP + H(+)
Cross-references: MetaCyc RXN-18285
General form of 1 reaction(s):
- a ganglioside GD3 (d18:1(4E)) + CMP-N-acetyl-beta-neuraminate = a ganglioside GT3 (d18:1(4E)) + CMP + H(+) (RHEA:41764)
